Alkylated-DNAs (cpd22345) in ModelSEED biochemistry

formula C15H21O19P4R5, charge -4; SMILES *OP(=O)([O-])OC[C@H]1O[C@@H](*)C[C@@H]1OP(=O)([O-])OC[C@H]1O[C@@H](*)C[C@@H]1OP(=O)([O-])OC[C@H]1O[C@@H](*)C[C@@H]1OP(=O)([O-])O*

Synonyms: an alkylated DNA

MetaCyc Alkylated-DNAs

Consumed in:
- H2O + Alkylated-DNAs <=> Alkylated-Bases + DNA-N (rxn18018, EC 3.2.2.21)
- H2O + Alkylated-DNAs <=> Alkylated-Bases + DNA-containing-abasic-Sites (rxn41681, EC 3.2.2.21)